Curated chemical-gene interactions, Comparative Toxicogenomics Database
Organism: Mus musculus

Interactions in context:
- 3-(4-chlorophenyl)-3-(2-(dimethylamino)ethyl)isochroman-1-one inhibits the reaction [the compound inhibits the reaction [Acetaminophen results in increased expression of GPT protein]] (PMID 26176337)
- the compound inhibits the reaction [Acetaminophen results in increased expression of GPT protein] (PMID 26176337)
- 3-(4-chlorophenyl)-3-(2-(dimethylamino)ethyl)isochroman-1-one inhibits the reaction [the compound inhibits the reaction [Acetaminophen results in increased expression of IL1B mRNA]] (PMID 26176337)
- the compound inhibits the reaction [Acetaminophen results in increased expression of IL1B mRNA] (PMID 26176337)
- 3-(4-chlorophenyl)-3-(2-(dimethylamino)ethyl)isochroman-1-one inhibits the reaction [the compound inhibits the reaction [Acetaminophen results in increased expression of SLC14A2 mRNA]] (PMID 26176337)
- the compound inhibits the reaction [Acetaminophen results in increased expression of SLC14A2 mRNA] (PMID 26176337)
- 3-(4-chlorophenyl)-3-(2-(dimethylamino)ethyl)isochroman-1-one inhibits the reaction [the compound inhibits the reaction [Acetaminophen results in increased expression of TNF mRNA]] (PMID 26176337)
- the compound inhibits the reaction [Acetaminophen results in increased expression of TNF mRNA] (PMID 26176337)

Effects on cell and tissue processes:
- the compound inhibits the reaction [Acetaminophen results in decreased glutathione biosynthetic process], in Liver (PMID 26176337)
- 3-(4-chlorophenyl)-3-(2-(dimethylamino)ethyl)isochroman-1-one inhibits the reaction [the compound inhibits the reaction [Acetaminophen results in increased leukocyte migration involved in inflammatory response]], in Liver (PMID 26176337)
- the compound inhibits the reaction [Acetaminophen results in increased leukocyte migration involved in inflammatory response], in Liver (PMID 26176337)
- the compound inhibits the reaction [Acetaminophen results in increased lipid catabolic process], in Liver (PMID 26176337)
- 3-(4-chlorophenyl)-3-(2-(dimethylamino)ethyl)isochroman-1-one inhibits the reaction [the compound inhibits the reaction [Acetaminophen results in decreased superoxide dismutase activity]], in Liver (PMID 26176337)
- the compound inhibits the reaction [Acetaminophen results in decreased superoxide dismutase activity], in Liver (PMID 26176337)

Compound: SB 657510 (MeSH C553589)
